Multiple and specialized flavone biosynthetic pathways
Flavones: From Biosynthesis to Health Benefits. Nan Jiang, et al. Plants (Basel). 2016 Jun;5(2):27. PMC4931407, F2

Multiple and specialized flavone biosynthetic pathways. Purple path: Newly identified biosynthetic pathway for root-specific flavones in Scutellaria baicalensis. PAL: phenylalanine ammonia lyase; C4H: cinnamate-4-hydroxylase; 4CL: p-coumaroyl-CoA ligase; 4CL-like: cinnamic acid specific CoA ligase; CHS: chalcone synthase; CHI: chalcone isomerase; FNS: flavone synthase; F2H: flavanone-2-hydroxylase; F3′H: flavanone-3′-hydroxylase; F6H: flavanone-6-hydroxylase; OGT: O-glycosyltransferase; FOMT: flavonoid O-methyltransferase; CGT: C-glycosyltransferase; RHM: UDP-rhamnose synthase.
